SynGO synapse annotation of Dvl1
Organism: Mus musculus
Type: Gene Ontology causal activity model
Rationale: Fig.1: "Wnt7a-Dvl1 signalling regulates release probability at glutamatergic synapses in the hippocampus" Fig.3: "Acute exposure to Wnt7a increases release probability without affecting synapse number in mature hippocampal neurons" Fig.4: "Wnt signalling regulates synaptic vesicle number". Fig.5: "Wnt signalling regulates the RRP size" Fig.6: "Wnt signalling regulates SNARE complex formation and Dvl1 interacts with proteins of the release machinery" Fig.7: "Wnts modulate the interaction between Dvl1 and Syt-1" Fig.8: "Binding between Dvl1 and Syt-1 is required for normal neurotransmitter release". Experimental description: - "However, the in vivo requirement for Wnt signalling in neurotransmitter release has not been investigated. To address this issue, we examined Wnt-deficient mice lacking both Wnt7a and Dvl1 (Wnt7a; Dvl1 knock-out (KO)), as these mice exhibit a stronger phenotype than Wnt7a or Dvl1 single mutants25,28. "
Gene products: Dvl1

Annotated activities:
1. activity of Dvl1 [cell-based assay, direct assay, electron microscopy, knockout, over expression analysis, patch-clamp recording: PMID 26400647]
   part of: regulation of synaptic vesicle exocytosis (occurs in Schaffer collateral - CA1 synapse) [PMID 26400647]